APBB1 (Homo sapiens): relations recorded in PhosphoSitePlus

APBB1 has its phosphorylation controlled by ATM [PMID 25397632, 27176072]; ATR [PMID 25397632, 27176072]; GSK3B [PMID 28963516]; MAPK1 [PMID 14697653, 22496350, 24719451, 27251275]; SGK1 [PMID 26188042].